MNXR149596: R06503

Reaction: Megalomicin B (MNXM1103889) = Megalomicin A (MNXM738838)
Not balanced or not checked.
Compounds:
- Megalomicin B (MNXM1103889; chebi:29625), C46H82N2O16, charge 0, SMILES CC[C@H]1OC(=O)[C@H](C)[C@@H](O[C@H]2C[C@@](C)(O)[C@@H](OC(C)=O)[C@H](C)O2)[C@H](C)[C@@H](O[C@@H]2O[C@H](C)C[C@H](N(C)C)[C@H]2O)[C@](C)(O[C@H]2C[C@@H](N(C)C)[C@@H](O)[C@H](C)O2)C[C@@H](C)C(=O)[C@H](C)[C@@H](O)[C@]1(C)O
- Megalomicin A (MNXM738838; chebi:29624), C44H80N2O15, charge 0, SMILES CC[C@H]1OC(=O)[C@H](C)[C@@H](O[C@H]2C[C@@](C)(O)[C@@H](O)[C@H](C)O2)[C@H](C)[C@@H](O[C@@H]2O[C@H](C)C[C@H](N(C)C)[C@H]2O)[C@](C)(O[C@H]2C[C@@H](N(C)C)[C@@H](O)[C@H](C)O2)C[C@@H](C)C(=O)[C@H](C)[C@@H](O)[C@]1(C)O

The same reaction in each source database:
- KEGG R06503: Megalomicin A <=> Megalomicin B
- ModelSEED rxn04364 (R06503): Megalomicin A = Megalomicin B
